TACR2: innate immunity interactions
Curated in InnateDB. Organism: Homo sapiens.

GPRASP1 physically associates with TACR2 (physical association). pull down, PMID 15452121
SNX1 physically associates with TACR2 (physical association). pull down, PMID 15452121